Left side:
- a 2'-deoxyribonucleoside 5'-triphosphate [2'-deoxyribonucleoside 5'-triphosphate(4−)]: CHEBI:61560; formula C5H8O12P3R, charge -4; SMILES *[C@H]1C[C@H](O)[C@@H](COP(=O)([O-])OP(=O)([O-])OP(=O)([O-])[O-])O1
- H2O [water]: CHEBI:15377; formula H2O, charge 0; SMILES O
Right side:
- a 2'-deoxyribonucleoside [2'-deoxyribonucleoside]: CHEBI:18274; formula C5H9O3R, charge 0; SMILES *[C@H]1C[C@H](O)[C@@H](CO)O1
- triphosphate [triphosphate(5−)]: CHEBI:18036; formula O10P3, charge -5; SMILES O=P([O-])([O-])OP(=O)([O-])OP(=O)([O-])[O-]
- H(+) [hydron]: CHEBI:15378; formula H, charge 1; SMILES [H+]
Reaction SMILES (left to right): *[C@H]1C[C@H](O)[C@@H](COP(=O)([O-])OP(=O)([O-])OP(=O)([O-])[O-])O1.[H]O[H]>>*[C@H]1C[C@H](O)[C@@H](CO)O1.O=P([O-])([O-])OP(=O)([O-])OP(=O)([O-])[O-].[H+]
Status: approved, chemically balanced.

Enzymes curated in Swiss-Prot (8 proteins, 8 organisms):
- Caenorhabditis elegans: sahd-1, Deoxynucleoside triphosphate triphosphohydrolase sahd-1 (Q09374; experimental; PMID:37567474)
- Homo sapiens (Human): SAMHD1, Deoxynucleoside triphosphate triphosphohydrolase SAMHD1 (Q9Y3Z3; physiological direction left-to-right; experimental; PMID:22056990, PMID:22069334, PMID:23601106, PMID:24217394, PMID:26101257, PMID:26294762, PMID:26431200, PMID:29379009, PMID:29610582, PMID:29670289, PMID:31291580)
- Mus musculus (Mouse): Samhd1, Deoxynucleoside triphosphate triphosphohydrolase SAMHD1 (Q60710; physiological direction left-to-right; experimental; PMID:29379009, PMID:31548683)
- Bos taurus (Bovine): SAMHD1, Deoxynucleoside triphosphate triphosphohydrolase SAMHD1 (Q0VCA5; physiological direction left-to-right; by similarity)
- Danio rerio (Zebrafish) (Brachydanio rerio): samhd1, Deoxynucleoside triphosphate triphosphohydrolase SAMHD1 (Q502K2; physiological direction left-to-right; by similarity)
- Dictyostelium discoideum (Social amoeba): DDB_G0272484, Deoxynucleoside triphosphate triphosphohydrolase SAMHD1 homolog (B0G107; by similarity)
- Gallus gallus (Chicken): SAMHD1, Deoxynucleoside triphosphate triphosphohydrolase SAMHD1 (Q5ZJL9; physiological direction left-to-right; by similarity)
- Xenopus laevis (African clawed frog): samhd1, Deoxynucleoside triphosphate triphosphohydrolase SAMHD1 (Q6INN8; physiological direction left-to-right; by similarity)

Literature: PMID:22056990, PMID:24217394

These participants make up RHEA:46148: a 2'-deoxyribonucleoside 5'-triphosphate + H2O = a 2'-deoxyribonucleoside + triphosphate + H(+)
Gene Ontology function: GO:0106375 deoxynucleoside triphosphate hydrolase activity
Cross-references: Reactome R-HSA-8866601.6
General form of 4 reaction(s):
- dGTP + H2O = 2'-deoxyguanosine + triphosphate + H(+) (RHEA:15193)
- dATP + H2O = 2'-deoxyadenosine + triphosphate + H(+) (RHEA:67648)
- dTTP + H2O = thymidine + triphosphate + H(+) (RHEA:80079)
- dCTP + H2O = 2'-deoxycytidine + triphosphate + H(+) (RHEA:80083)
